bioH
Escherichia coli K-12 MG1655, RegulonDB 14.5

Location: 3544074-3544844, reverse strand
Promoter sequences: the transcription start is the capital letter

Genes in order:
1. bioH (b3412): pimeloyl-acyl carrier protein methyl ester esterase

Transcription units:
- bioH, from promoter bioHp, start -14 from bioH, sequence ttcggcatagccagcataatcccggtactgttagcatatgttcatccttgtaagtcaaaaGagaacaatagcggatgaata. Weak evidence.
